# PAQosome co-chaperone complex
Type: complex
Organism: Homo sapiens
Identifier: SIGNOR-C516
Members: ASDURF, POLR2E, DNAAF10, URI1 prefoldin co-chaperone, R2TP core co-chaperone

Targets:
- PAQosome co-chaperone complex (complex) up-regulates Chaperone-mediated protein folding (phenotype) (indirect). PMID 29203338